4-carboxymethyl-4-methylbutenolide mutase
EC 5.4.99.14
Class: Isomerases > Intramolecular transferases > Transferring other groups
Systematic name: 4-carboxymethyl-4-methylbut-2-en-1,4-olide methylmutase
Also called: 4-methyl-2-enelactone isomerase; 4-methylmuconolactone methylisomerase; 4-methyl-3-enelactone methyl isomerase

Reaction:
4-carboxymethyl-4-methylbut-2-en-1,4-olide = 4-carboxymethyl-3-methylbut-2-en-1,4-olide

Reactions in KEGG:
4-Methylmuconolactone <=> 3-Methylmuconolactone (R04510)

Substrates:
4-carboxymethyl-4-methylbut-2-en-1,4-olide

Products:
4-carboxymethyl-3-methylbut-2-en-1,4-olide

Pathways:
Toluene degradation (map00623)
Microbial metabolism in diverse environments (map01120)

Orthologs:
4-carboxymethyl-4-methylbutenolide mutase (mmlI, K29042)

History:
EC 5.4.99.14 created 1992

References:
Bruce NC and Cain RB. beta-Methylmuconolactone, a key intermediate in the dissimilation of methylaromatic compounds by a modified 3-oxoadipate pathway evolved in nocardioform actinomycetes. FEMS Microbiol Lett 50:233-239 (1988)
